Mapk8 (MGI:MGI:1346861)
Organism: Mus musculus
Type: Gene Ontology causal activity model

Annotated activities:
- Mapk8 has JUN kinase activity [PMID 15579909]
- Mapk8 has kinase activity [PMID 15483136]
- Mapk8 acts causally upstream of or within JUN phosphorylation (occurs in fibroblast) [PMID 14967141]
- Mapk8 acts causally upstream of or within response to cadmium ion [PMID 16458303]
- Mapk8 acts causally upstream of or within JNK cascade [PMID 17681137]
- Mapk8 acts causally upstream of or within peptidyl-serine phosphorylation (input PR:000049783; output PR:000049782) [PMID 24889144]
- Mapk8 acts causally upstream of or within determination of dorsal identity [PMID 17681137]
- Mapk8 acts causally upstream of or within peptidyl-threonine phosphorylation (occurs in fibroblast) [PMID 14967141]
- Mapk8 acts causally upstream of or within regulation of gene expression [PMID 19289495]
- Mapk8 acts causally upstream of or within programmed necrotic cell death (occurs in fibroblast) [PMID 18007661]
- Mapk8 acts causally upstream of or within cellular response to nitric oxide (occurs in fibroblast) [PMID 18007661]
- Mapk8 acts causally upstream of or within cellular response to lipopolysaccharide [PMID 23776175]
- Mapk8 acts causally upstream of or within positive regulation of determination of dorsal identity [PMID 18316368]
- Mapk8 acts causally upstream of or within response to UV [GO_REF:0000008]
- Mapk8 acts causally upstream of or within protein localization to tricellular tight junction (primary input Marveld2; primary input Lsr) [PMID 24889144]
- Mapk8 acts causally upstream of or within neuronal stem cell population maintenance [GO_REF:0000008]
- Mapk8 acts causally upstream of or within cellular response to hydrogen peroxide [PMID 20808772]
- Mapk8 acts causally upstream of or within protein phosphorylation [PMID 15767678]
- Mapk8 acts causally upstream of or within negative regulation of apoptotic process [GO_REF:0000008]
- Mapk8 acts causally upstream of or within positive regulation of apoptotic signaling pathway [PMID 16458303]
- Mapk8 acts causally upstream of or within JUN phosphorylation [GO_REF:0000008]
- Mapk8 acts causally upstream of or within positive regulation of podosome assembly [PMID 24127566]
- Mapk8 acts causally upstream of or within cellular response to biotic stimulus [PMID 23262141]
- Mapk8 acts causally upstream of or within ossification [PMID 15820682]
- Mapk8 has protein binding; input Lsr [PMID 24889144]
- Mapk8 has protein binding; input Apbb2 [PMID 12855407]
- Mapk8 has protein binding; input Trp73 [PMID 15483136]
- Mapk8 has protein binding; input Mapkbp1 [PMID 10471813]
- Mapk8 has protein kinase activity [PMID 24889144]
- Mapk8 has protein serine/threonine kinase activity; input PR:000049783; output PR:000049782 [PMID 24889144]
- Mapk8 has protein serine/threonine kinase activity [GO_REF:0000008]
Other statements:
- Mapk8 (located in cytoplasm) [PMID 24127566]
- Mapk8 (located in cytoplasm) [PMID 29078390]
- Mapk8 (located in cytosol (part of heart)) [PMID 11884367]
- Mapk8 (located in mitochondrion (part of heart)) [PMID 11884367]
- Mapk8 (located in neuron projection) [PMID 29078390]
- Mapk8 (located in nucleus) [PMID 24127566]
- Mapk8 (located in podosome) [PMID 24127566]